Pathway figure: Co-Analysis of Transcriptome and Metabolome Reveals Flavonoid Biosynthesis in Macadamia Pericarp Across Developmental Stages
Paper: Co-Analysis of Transcriptome and Metabolome Reveals Flavonoid Biosynthesis in Macadamia Pericarp Across Developmental Stages. Liang Tao, et al. Foods. 2025 Nov;14(21). PMC12607494, F8
Automatic matches of the figure's words to Homo sapiens gene names (unchecked): EBF2, EBF1, BIN2

Caption: Expression Profiles of Key Genes in Plant Hormone Signal Transduction Pathways
